# C4a-C8x:O4a+*-*+C8y:N1b-N5x; C5a-C8y:*-*:C2b+N1b+O5a-C8x+N5x+O1a; C6a-C8y:O6a+*-*+C8x:C2b+O6a-C8x+O1a; N1b-N5x:*-*:C4a+C5a-C8x+C8y
KEGG reaction class RC02430 (atom-type changes at the reaction centre, the different atoms and the matched atoms)

Substrate-product pairs
  2,5-Dihydroxypyridine / N-Formylmaleamic acid

Reactions
  2,5-Dihydroxypyridine + Oxygen <=> N-Formylmaleamic acid (R09125)

Pathways
  Nicotinate and nicotinamide metabolism (rn00760)
  Metabolic pathways (rn01100)
  Microbial metabolism in diverse environments (rn01120)

Orthologs
  2,5-dihydroxypyridine 5,6-dioxygenase [EC:1.13.11.9] (K18028)
